Left side:
- L-asparagine [L-asparagine zwitterion] (outside): CHEBI:58048; formula C4H8N2O3, charge 0; SMILES NC(=O)C[C@H]([NH3+])C(=O)[O-]
Right side:
- L-asparagine [L-asparagine zwitterion] (inside): CHEBI:58048; formula C4H8N2O3, charge 0; SMILES NC(=O)C[C@H]([NH3+])C(=O)[O-]
Reaction SMILES (left to right): NC(=O)C[C@H]([NH3+])C(=O)[O-]>>NC(=O)C[C@H]([NH3+])C(=O)[O-]
Status: approved, transport across a membrane, chemically balanced.

Enzymes curated in Swiss-Prot (6 proteins, 6 organisms):
- Homo sapiens (Human): SLC38A9, Neutral amino acid transporter 9 (Q8NBW4; experimental; PMID:25561175)
- Danio rerio (Zebrafish) (Brachydanio rerio): slc38a9, Neutral amino acid transporter 9 (Q08BA4; by similarity)
- Mus musculus (Mouse): Slc38a9, Neutral amino acid transporter 9 (Q8BGD6; by similarity)
- Rattus norvegicus (Rat): Slc38a9, Neutral amino acid transporter 9 (Q3B8Q3; by similarity)
- Xenopus laevis (African clawed frog): slc38a9, Neutral amino acid transporter 9 (Q6DFK0; by similarity)
- Xenopus tropicalis (Western clawed frog) (Silurana tropicalis): slc38a9, Neutral amino acid transporter 9 (Q5M7S0; by similarity)

Literature: PMID:25561175

These participants make up RHEA:73423: L-asparagine(out) = L-asparagine(in)
Cross-references: Reactome R-HSA-352191.4
